# M1153
Type: peptide

Targets:
GAL1 receptor [GALR1] (agonist; pKi 5.7; human; PMID 21333705)
GAL2 receptor [GALR2] (agonist; pKi 8.3; human; PMID 21333705)
GAL3 receptor [GALR3] (agonist; pKi 6.6; human; PMID 21333705)